Organism: Homo sapiens

Regulation collected from pathway and interaction resources:
- AR (Androgen receptor) regulates transcription of [this gene product] [HTRIdb; PMID 20610535]
- FOXP3 (Forkhead box protein P3) regulates transcription of [this gene product] [HTRIdb; PMID 20554955]

Intercellular roles and location: intracellular, transmembrane

Target: FAXDC2
Identifier: Q96IV6
Protein name: Fatty acid hydroxylase domain-containing protein 2